EC 4.2.1.1: carbonic anhydrase (BRENDA) (part 3 of 30)
Reaction: H2CO3 = CO2 + H2O

Recacha, R.; Constanzo, M.J.; Maryanhoff, B.E.; Chattopadhyay, D. Crystal structure of human carbonic anhydrase II complexed with an anti-convulsant sugar sulphamate (2002), Biochem. J., 361, 437-441.
Organisms: Homo sapiens
Protein: CA2 (P00918)
Natural substrates and products: H2CO3 <=> CO2 + H2O
Metals and ions: Zn2+
Inhibitors (-): RWJ-37497
Subunits: monomer (1 * 29300)
Molecular weight: 29300 Da (1 * 29300)
Crystal structure: in complex with inhibitor RWJ-37497, crystals obtained by the hanging-drop vapour-diffusion method, space group P2(1) with unit cell parameters a : 42.28 A, b : 41.39 A, c : 72.51 A
Names used: carbonic anhydrase II

Alber, B.E.; Colangelo, C.M.; Dong, J.; Stalhandske, C.M.V.; Baird, T.T.; Tu, C.; Fierke, C.A.; Silverman, D.N.; Scott, R.A.; Ferry, J.G. Kinetic and spectroscopic characterization of the gamma-carbonic anhydrase from the methanoarcheon Methanosarcina thermophila (1999), Biochemistry, 38, 13119-13128.
Organisms: Methanosarcina thermophila
Natural substrates and products: H2CO3 <=> CO2 + H2O
Metals and ions: Co2+ (isomorphously replaces zinc); Zn2+
kcat: 0.00061 s-1 for CO2 (pH 5.5-7.5, 25°C, Zn-Cam); 0.00104 s-1 for CO2 (pH 5.5-7.5, 25°C, Co-Cam)
Specific activity: specific activity Cam 720 units/mg, apo-Cam 20 units/mg, Co-Cam 2020 units/mg, Zn-Cam 910 units/mg, one unit = (t0-t)/t where t0 is the time for the uncatalyzed reaction and t is the time for the catalyzed reaction
Molecular weight: 70000 Da (apo-Cam and Co-Cam, gel filtration); 74000 Da (Cam and Zn-Cam, gel filtration)
Cloning: cam gene expressed in Escherichia coli
Purification: recombinant enzyme
Names used: gamma-carbonic anhydrase

Hunt, J.A.; Ahmed, M.; Fierke, C.A. Metal binding specificity in carbonic anhydrase is influenced by conserved hydrophobic core residues (1999), Biochemistry, 38, 9054-9062.
Organisms: Homo sapiens
Natural substrates and products: H2CO3 <=> CO2 + H2O
Metals and ions: Co2+; Cu2+ (binds copper about 50fold more tightly than zinc); Ni2+; Zn2+
Cloning: expressed in Escherichia coli BL21(DE3)
Purification: recombinant enzyme
Names used: CAII; carbonic anhydrase; human carbonic anhydrase II

Cox, E.H.; McLendon, G.L.; Morel, F.M.M.; Lane, T.W.; Prince, R.C.; Pickering, I.J.; George, G.N. The active site structure of Thalassiosira weissflogii carbonic anhydrase 1 (2000), Biochemistry, 39, 12128-12130.
Organisms: Conticribra weissflogii
Natural substrates and products: H2CO3 <=> CO2 + H2O
Metals and ions: Zn2+
Molecular weight: 34000 Da (peptide sequence)
Names used: CA; carbonic anhydrase 1; diatom carbonic anhydrase; TWCA1

Guerri, A.; Briganti, F.; Scozzafava, A.; Supuran, C.T.; Mangani, S. Mechanism of cyanamide hydration catalyzed by carbonic anhydrase II suggested by cryogenic X-ray diffraction (2000), Biochemistry, 39, 12391-12397.
Organisms: Homo sapiens
Protein: CA2 (P00918)
Natural substrates and products: H2CO3 <=> CO2 + H2O
Metals and ions: Zn2+
Molecular weight: 29300 Da (determined spectrophotometrically)
Crystal structure: crystals obtained by hanging drop technique, space group P2(1), cell parameters a: 42.01 A, b : 41.43 A, c: 71.99 A
Cloning: cDNA overexpressed in Escherichia coli BL21 (DE3)
Names used: carbonic anhydrase II; hCAII; human carbonic anhydrase II

Iverson, T.M.; Alber, B.E.; Kisker, C.; Ferry, J.G.; Rees, D.C. A closer look at the active site of gamma-class carbonic anhydrases: High resolution crystallographic studies of the carbonic anhydrase from Methanosarcina thermophila (2000), Biochemistry, 39, 9222-9231.
Organisms: Methanosarcina thermophila
Protein: MSTHT_0588 (P40881)
Natural substrates and products: H2CO3 <=> CO2 + H2O
Metals and ions: Co2+ (can substitute for Zn2+); Zn2+ (zinc-containing enzyme)
Crystal structure: cubic crystals, space group P2(1)3, Zn-Cam, unit cell a : b : c: 82.64 A, Zn-Cam-HCO3-, unit cell a : b : c: 82.51 A, Zn-Cam-SO42-, unit cell a : b : c: 82.68 A, Co-Cam, unit cell a : b : c: 82.34 A, Co-Cam-HCO3-, unit cell a : b : c: 82.58 A, Co-Cam-SO42-, unit cell a : b : c: 82.61 A
Cloning: produced in Escherichia coli
Purification: recombinant enzyme
Names used: Cam; gamma-class carbonic anhydrase

Tripp, B.C.; Ferry, J.G. A structure-function study of a proton transport pathway in teh gamma-class carbonic anhydrase from Methanosarcina thermophila (2000), Biochemistry, 39, 9232-9240.
Organisms: Methanosarcina thermophila
Natural substrates and products: H2CO3 <=> CO2 + H2O
Metals and ions: Zn2+
KM: 0.8 mM for CO2 (pH 7.5, 25°C, variant E84A, 50 mM MOPS-Ac buffer); 1.1 mM for CO2 (pH 7.5, 25°C, variant E84C, 50 mM MOPS buffer); 1.2 mM for CO2 (pH 7.5, 25°C, variant E84Q, 50 mM MOPS buffer); 1.4 mM for CO2 (pH 7.5, 25°C, variant E62Q, 50 mM MOPS buffer); 1.5 mM for CO2 (pH 7.5, 25°C, variant E84A and E84K, 50 mM MOPS buffer); 2.1 mM for CO2 (pH 7.5, 25°C, variant E84S and E84Y, 50 mM MOPS buffer); 2.5 mM for CO2 (pH 7.5, 25°C, variant E62T, 50 mM MOPS buffer); 2.9 mM for CO2 (pH 7.5, 25°C, variant E62A/E84A, 50 mM MOPS buffer); 3 mM for CO2 (pH 7.5, 25°C, variant E62Y, 50 mM MOPS buffer); 3.2 mM for CO2 (pH 7.5, 25°C, variant E84H, 50 mM MOPS buffer); 3.8 mM for CO2 (pH 7.5, 25°C, variant E62C, 50 mM MOPS buffer); 5.4 mM for CO2 (pH 7.5, 25°C, variant E62D/E84D, 50 mM MOPS buffer); 5.5 mM for CO2 (pH 7.5, 25°C, variant E62A, 50 mM MOPS-Ac buffer); 6.5 mM for CO2 (pH 7.5, 25°C, variant E62A, 50 mM MOPS buffer); 7.6 mM for CO2 (pH 7.5, 25°C, variant E62H, 50 mM MOPS buffer); 8.8 mM for CO2 (pH 7.5, 25°C, variant E84A, 50 mM IMID buffer); 9.4 mM for CO2 (pH 7.5, 25°C, variant E62A, 50 mM IMID buffer); 12.6 mM for CO2 (pH 8.5, 25°C, wild-type, D2O); 14.7 mM for CO2 (pH 7.5, 25°C, wild-type, D2O); 16.9 mM for CO2 (pH 7.5, 25°C, variant E88A, 50 mM MOPS buffer); 18.1 mM for CO2 (pH 7.5, 25°C, variant E84D, 50 mM MOPS buffer); 18.8 mM for CO2 (pH 7.5, 25°C, variant E62D, 50 mM MOPS buffer); 19.3 mM for CO2 (pH 7.5, 25°C, variant E89A, 50 mM MOPS buffer); 20 mM for CO2 (pH 8.5, 25°C, wild-type, H2O); 22.5 mM for CO2 (pH 7.5, 25°C, wild-type, 50 mM MOPS-Ac buffer); 23.8 mM for CO2 (pH 6.5, 25°C, wild-type, D2O); 27.8 mM for CO2 (pH 7.5, 25°C, wild-type, 50 mM MOPS buffer); 28.5 mM for CO2 (pH 6.5, 25°C, wild-type); 44.1 mM for CO2 (pH 7.5, 25°C, wild-type, 50 mM IMID buffer)
kcat: 47 s-1 for CO2 (pH 7.5, 25°C, variant E62Y, 50 mM MOPS buffer); 210 s-1 for CO2 (pH 7.5, 25°C, variant E62A/E84A, 50 mM MOPS buffer); 340 s-1 for CO2 (pH 7.5, 25°C, variant E62A, 50 mM MOPS-Ac buffer); 410 s-1 for CO2 (pH 7.5, 25°C, variant E62Q, 50 mM MOPS buffer); 510 s-1 for CO2 (pH 7.5, 25°C, variant E84Y, 50 mM MOPS buffer); 720 s-1 for CO2 (pH 7.5, 25°C, variant E84C and E62A, 50 mM MOPS buffer); 800 s-1 for CO2 (pH 7.5, 25°C, variant E84A, 50 mM MOPS-Ac buffer); 860 s-1 for CO2 (pH 7.5, 25°C, variant E62T, 50 mM MOPS buffer); 870 s-1 for CO2 (pH 7.5, 25°C, variant E84A, 50 mM MOPS buffer); 910 s-1 for CO2 (pH 7.5, 25°C, variant E62C, 50 mM MOPS buffer); 1050 s-1 for CO2 (pH 7.5, 25°C, variant E62H, 50 mM MOPS buffer); 1070 s-1 for CO2 (pH 7.5, 25°C, variant E62A, 50 mM IMID buffer); 1080 s-1 for CO2 (pH 7.5, 25°C, variant E84S, 50 mM MOPS buffer); 1300 s-1 for CO2 (pH 7.5, 25°C, variant E84Q, 50 mM MOPS buffer); 1900 s-1 for CO2 (pH 7.5, 25°C, variant E84K, 50 mM MOPS buffer); 4700 s-1 for CO2 (pH 7.5, 25°C, variant E62D/E84D, 50 mM MOPS buffer); 7100 s-1 for CO2 (pH 5.7-9.5, 25°C, wild-type); 9300 s-1 for CO2 (pH 6.5, 25°C, wild-type, D2O); 9500 s-1 for CO2 (pH 7.5, 25°C, variant E84H, 50 mM MOPS buffer); 16700 s-1 for CO2 (pH 7.5, 25°C, wild-type, D2O); 16800 s-1 for CO2 (pH 7.5, 25°C, variant E62D, 50 mM MOPS buffer); 18600 s-1 for CO2 (pH 6.5, 25°C, wild-type); 21000 s-1 for CO2 (pH 7.5, 25°C, variant E84D, 50 mM MOPS buffer); 22600 s-1 for CO2 (pH 8.5, 25°C, wild-type, D2O); 24700 s-1 for CO2 (pH 7.5, 25°C, wild-type, 50 mM MOPS-Ac buffer); 26500 s-1 for CO2 (pH 7.5, 25°C, variant E88A, 50 mM MOPS buffer); 29100 s-1 for CO2 (pH 7.5, 25°C, variant E89A, 50 mM MOPS buffer); 35100 s-1 for CO2 (pH 7.5, 25°C, variant E84A, 50 mM IMID buffer); 56800 s-1 for CO2 (pH 7.5, 25°C, wild-type, 50 mM MOPS buffer); 58900 s-1 for CO2 (pH 8.5, 25°C, wild-type); 71900 s-1 for CO2 (pH 7.5, 25°C, wild-type, 50 mM IMID buffer)
Variants: E62A (site-directed mutagenesis, large decrease in kcat); E62A/E84A (site-directed mutagenesis, large decrease in kcat); E62C (site-directed mutagenesis, large decrease in kcat); E62D (site-directed mutagenesis, 3fold decrease in kcat); E62D/E84D (site-directed mutagenesis, large decrease in kcat); E62H (site-directed mutagenesis, large decrease in kcat); E62Q (site-directed mutagenesis, large decrease in kcat); E62T (site-directed mutagenesis, large decrease in kcat); E62Y (site-directed mutagenesis, large decrease in kcat); E84 A (site-directed mutagenesis, large decrease in kcat values in pH 7.5 MOPS buffer); E84 C (site-directed mutagenesis, large decrease in kcat values in pH 7.5 MOPS buffer); E84 D (site-directed mutagenesis, large decrease in kcat values in pH 7.5 MOPS buffer); E84 H (site-directed mutagenesis, large decrease in kcat values in pH 7.5 MOPS buffer); E84 K (site-directed mutagenesis, large decrease in kcat values in pH 7.5 MOPS buffer); E84 Q (site-directed mutagenesis, large decrease in kcat values in pH 7.5 MOPS buffer); E84 S (site-directed mutagenesis, large decrease in kcat values in pH 7.5 MOPS buffer); E84 Y (site-directed mutagenesis, large decrease in kcat values in pH 7.5 MOPS buffer); E88A (site-directed mutagenesis, large decrease in kcat); E89A (site-directed mutagenesis, large decrease in kcat)
Subunits: trimer (3 * 22873, determined by measuring A280S of protein solution)
Molecular weight: 22873 Da (3 * 22873, determined by measuring A280S of protein solution); 70000 Da (gel filtration)
Cloning: expressed in Escherichia coli BL21(DE3) or Bl21(DE3) Gold
Names used: Cam; carbonic anhydrase; gamma-class carbonic anhydrase

Duda, D.; Tu, C.; Qian, M.; Laipis, P.; Agbandje-McKenna, M.; Silverman, D.N.; McKenna, R. Structural and kinetic analysis of the chemical rescue of the proton transfer function of carbonic anhydrase II (2001), Biochemistry, 40, 1741-1748.
Organisms: Homo sapiens
Protein: CA2 (P00918)
Natural substrates and products: H2CO3 <=> CO2 + H2O
Metals and ions: Zn2+
Variants: H64A (catalytic activity decreases more than 10fold)
pH optimum: 7
pH range: 5-9
Crystal structure: mutant H64A, crystals produced by the hanging drop method, space group P2(1) with unit cell parameters of a : 42.5 A, b : 41.6 A, c : 72.7 A
Cloning: wild-type HCA II and H64A II expressed in Escherichia coli
Purification: recombinant enzymes
Names used: carbonic anhydrase II; H64A HCA II; HCA II; human carbonic anhydrase II

DiTusa, C.A.; Christensen, T.; McCall, K.A.; Fierke, C.A.; Toone, E.J. Thermodynamics of metal ion binding. 1. Metal ion binding by wild-type carbonic anhydrase (2001), Biochemistry, 40, 5338-5344.
Organisms: Homo sapiens
Natural substrates and products: H2CO3 <=> CO2 + H2O
Metals and ions: Co2+ (cobalt is bound with a 1:1 stoichiometry); Cu2+ (CAII binds 2 copper ions); Zn2+ (zinc is bound with a 1:1 stoichiometry)
Cloning: CAII transformed into Escherichia coli BL21(DE3)
Purification: recombinant enzyme
Names used: carbonic anhydrase; human carbonic anhydrase II

DiTusa, C.A.; McCall, K.A.; Christensen, T.; Mahapatro, M.; Fierke, C.A.; Toone, E.J. Thermodynamics of metal ion binding by carbonic anhydrase variants (2001), Biochemistry, 40, 5345-5351.
Organisms: Homo sapiens
Natural substrates and products: H2CO3 <=> CO2 + H2O
Metals and ions: Zn2+ (thermodynamics of metal-binding)
Variants: E117A (oligonucleotide-directed mutagenesis); H94N (oligonucleotide-directed mutagenesis); H94Q (oligonucleotide-directed mutagenesis); Q92A (oligonucleotide-directed mutagenesis); T199A (oligonucleotide-directed mutagenesis)
Cloning: expressed in Escherichia coli BL21(DE3)
Names used: CA II; carbonic anhydrase

Tu, C.; Rowlett, R.S.; Tripp, B.C.; Ferry, J.G.; Silverman, D.N. Chemical rescue of proton transfer in catalysis by carbonic anhydrases in the beta- and gamma-class (2002), Biochemistry, 41, 15429-15435.
Organisms: Arabidopsis thaliana, Methanosarcina thermophila
Natural substrates and products: H2CO3 <=> CO2 + H2O [Arabidopsis thaliana, Methanosarcina thermophila]
Metals and ions: Zn2+ [Arabidopsis thaliana, Methanosarcina thermophila]
Variants: E84A (proton shuttle replaced with a residue that does not transfer protons) [Methanosarcina thermophila]; H216N (proton shuttle replaced with a residue that does not transfer protons) [Arabidopsis thaliana]
Names used: carbonic anhydrase [Arabidopsis thaliana, Methanosarcina thermophila]; E84A MTCA [Methanosarcina thermophila]; H216N ATCA [Arabidopsis thaliana]

Jude, K.M.; Wright, S.K.; Tu, C.; Silverman, D.N.; Viola, R.E.; Christianson, D.W. Crystal structure of F65/Y131C-methylimidazole carbonic anhydrase V reveals architectural features of an engineered proton shuttle (2002), Biochemistry, 41, 2485-2491.
Organisms: Mus musculus
Natural substrates and products: H2CO3 <=> CO2 + H2O
Metals and ions: Zn2+
Variants: F65A/Y131C (covalently modified at cysteine residues with 4-chloromethylimidazole, exhibits an up to 3fold enhancement of catalytic activity over that of wild-type); Y64H/F65A (CAV variant, double mutation, transforms CAVeffectively into an anlogue of CAII, the prototypical carbonic anhydrase isozyme)
Crystal structure: crystallized by the vapor diffusion method, hanging drop, space group C2, unit cell parameters a : 99.3 A, b : 66.7 A, c : 92.6 A
Cloning: overexpressed in Escherichia coli
Names used: carbonic anhydrase; carbonic anhydrase V; CAV

An, H.; Tu, C.; Duda, D.; Montanez-Clemente, I.; Math, K.; Laipis, P.J.; McKenna, R.; Silverman, D.N. Chemical rescue in catalysis by human carbonic anhydrases II and III (2002), Biochemistry, 41, 3235-3242.
Organisms: Homo sapiens
Natural substrates and products: H2CO3 <=> CO2 + H2O
Variants: H64A (HCA III site-specific mutant); W5A (HCA III site-specific mutant); W5F (HCA III site-specific mutant); W5L (HCA III site-specific mutant)
Cloning: mutants expressed in Escherichia coli BL21(DE3)
Names used: HCA II; human carbonic anhydrase II; human carbonic anhydrase III

Ferraroni, M.; Tilli, S.; Briganti, F.; Chegwidden, W.R.; Supuran, C.T.; Wiebauer, K.E.; Tashian, R.E.; Scozzafava, A. Crystal structure of a zinc-activated variant of human carbonic anhydrase I, CA I Michigan 1: Evidence for a second zinc binding site involving arginine coordination (2002), Biochemistry, 41, 6237-6244.
Organisms: Homo sapiens
Protein: CA1 (P00915)
Natural substrates and products: H2CO3 <=> CO2 + H2O
Substrates and products: 4-nitrophenyl acetate + H2O <=> 4-nitrophenol + acetate
Metals and ions: Zn2+ (zinc-activated variant)
Source tissue: placenta
Variants: H67R (site-directed mutagenesis, single point mutation in a critical region of the active site)
Subunits: monomer (1 * 29000)
Molecular weight: 29000 Da (1 * 29000)
Crystal structure: crystals obtained using the hanging drop vapor diffusion method, isozyme CA I Michigan I, space group P2(1)2(1)2(1), with unit cell dimensions parameters a : 62.50 A, b : 72.13 A, c : 121.54 A, isozyme CA I Michigan 1-Zn(II)2, space group P2(1)2(1)2(1), with unit cell dimensions parameters a : 62.68 A, b : 71.36 A, c : 120.91A
Cloning: cDNA transformed into Escherichia coli JM109
Names used: CA I; carbonic anhydrase; carbonic anhydrase I (CA I) Michigan 1; human carbonic anhydrase I

Tripp, B.C.; Tu, C.; Ferry, J.G. Role of the arginine 59 in the gamma-class carbonic anhydrases (2002), Biochemistry, 41, 669-678.
Organisms: Methanosarcina thermophila
Protein: MSTHT_0588 (P40881)
Natural substrates and products: H2CO3 <=> CO2 + H2O
Metals and ions: Zn2+ (zinc enzyme)
KM: 6.09 mM for CO2 (pH 7.5, 37°C, variant R59H, 100 mM guanidine hydrochloride); 6.5 mM for CO2 (pH 7.5, 37°C, variant R59C, 100 mM ethylguanidine); 9.45 mM for CO2 (pH 7.5, 37°C, variant R59A, 100 mM aminoguanidine); 11.7 mM for CO2 (pH 7.5, 37°C, variant R59A, 150 mM guanidine); 12.2 mM for CO2 (pH 7.5, 37°C, variant R59A, 100 mM methylguanidine); 12.8 mM for CO2 (pH 7.5, 37°C, variant R59A, 100 mM 1.3-diaminoguanidine); 13.6 mM for CO2 (pH 7.5, 37°C, variant R59C, 100 mM guanidine); 14.5 mM for CO2 (pH 7.5, 37°C, variant R59A, 50 mM guanidine); 15.7 mM for CO2 (pH 7.5, 37°C, variant R59A); 16.2 mM for CO2 (pH 7.5, 37°C, variant R59A, 100 mM ethylguanidine); 16.3 mM for CO2 (pH 7.5, 37°C, variant R59K, 100 mM guanidine hydrochloride); 16.7 mM for CO2 (pH 7.5, 37°C, 100 mM guanidine hydrochloride); 17.1 mM for CO2 (pH 7.5, 37°C, variant R59A, 100 mM guanidine); 17.3 mM for CO2 (pH 7.5, 37°C, variant R59C, 100 mM methylguanidine, variant R59Q, 100 mM guanidine hydrochloride); 19.1 mM for CO2 (pH 7.5, 37°C, variant R59K, 100 mM guanidine hydrochloride); 19.3 mM for CO2 (pH 7.5, 37°C, variant R59E, 100 mM guanidine hydrochloride); 21.8 mM for CO2 (pH 7.5, 37°C, wild-type, without guanidine hydrochloride); 25 mM for CO2 (pH 7.5, 37°C, variant R59H, without guanidine hydrochloride); 25.4 mM for CO2 (pH 7.5, 37°C, variant R59A, 100 mM ethylamine); 26.2 mM for CO2 (pH 7.5, 37°C, variant R59A, 100 mM urea); 33.4 mM for CO2 (pH 7.5, 37°C, variant R59K, without guanidine hydrochloride); 33.9 mM for CO2 (pH 7.5, 37°C, variant R59Q, without guanidine hydrochloride); 34 mM for CO2 (pH 7.5, 37°C, variant R59A, 100 mM imidazole); 34.2 mM for CO2 (pH 7.5, 37°C, variant R59C); 43.3 mM for CO2 (pH 7.5, 37°C, variant R59M, without guanidine hydrochloride); 47.6 mM for CO2 (pH 7.5, 37°C, variant R59C, 100 mM aminoguanidine); 51.4 mM for CO2 (pH 7.5, 37°C, variant R59E, without guanidine hydrochloride)
kcat: 2-8 s-1 for CO2 (pH 7.5, 37°C, variant R59A, 100 mM urea); 10 s-1 for CO2 (pH 7.5, 37°C, variant R59Q, without guanidine hydrochloride); 12 s-1 for CO2 (pH 7.5, 37°C, variant R59A, 100 mM 1.3-diaminoguanidine, variant R59H plus 100 mM guanidine hydrochloride); 13 s-1 for CO2 (pH 7.5, 37°C, variant R59M, without guanidine hydrochloride); 42 s-1 for CO2 (pH 7.5, 37°C, variant R59H, without guanidine hydrochloride); 67 s-1 for CO2 (pH 7.5, 37°C, variant R59E, without guanidine hydrochloride); 70 s-1 for CO2 (pH 7.5, 37°C, variant R59A); 110 s-1 for CO2 (pH 7.5, 37°C, variant R59A, 100 mM imidazole); 159 s-1 for CO2 (pH 7.5, 37°C, variant R59M, 100 mM guanidine hydrochloride); 160 s-1 for CO2 (pH 7.5, 37°C, variant R59A, 100 mM ethylamine); 310 s-1 for CO2 (pH 7.5, 37°C, variant R59C, 100 mM ethylguanidine); 320 s-1 for CO2 (pH 7.5, 37°C, variant R59C, 100 mM aminoguanidine); 350 s-1 for CO2 (pH 7.5, 37°C, variant R59A, 100 mM aminoguanidine); 520 s-1 for CO2 (pH 7.5, 37°C, variant R59C); 627 s-1 for CO2 (pH 7.5, 37°C, variant R59Q, 100 mM guanidine hydrochloride); 990 s-1 for CO2 (pH 7.5, 37°C, variant R59C, 100 mM methylguanidine); 2170 s-1 for CO2 (pH 7.5, 37°C, variant R59C, 100 mM guanidine); 2250 s-1 for CO2 (pH 7.5, 37°C, variant R59A, 150 mM guanidine); 2700 s-1 for CO2 (pH 7.5, 37°C, variant R59A, 50 mM guanidine); 2701 s-1 for CO2 (pH 7.5, 37°C, variant R59A, 50 mM guanidine); 2740 s-1 for CO2 (pH 7.5, 37°C, variant R59K, 100 mM guanidine hydrochloride); 3270 s-1 for CO2 (pH 7.5, 37°C, variant R59A, 100 mM guanidine); 4720 s-1 for CO2 (pH 7.5, 37°C, variant R59K, without guanidine hydrochloride); 5690 s-1 for CO2 (pH 7.5, 37°C, variant R59A, 100 mM methylguanidine); 7140 s-1 for CO2 (pH 7.5, 37°C, variant R59A, 100 mM ethylguanidine); 20000 s-1 for CO2 (pH 7.5, 37°C, variant R59E, without guanidine hydrochloride); 22900 s-1 for CO2 (pH 7.5, 37°C, wild-type, 100 mM guanidine hydrochloride); 62900 s-1 for CO2 (pH 7.5, 37°C, wild-type, without guanidine hydrochloride)
Variants: R59A (site-directed mutagenesis); R59C (site-directed mutagenesis); R59E (site-directed mutagenesis); R59H (site-directed mutagenesis); R59K (site-directed mutagenesis); R59M (site-directed mutagenesis); R59Q (site-directed mutagenesis)
Subunits: trimer (3 * 22873, measuring A280 value of protein solution)
Molecular weight: 22873 Da (3 * 22873, measuring A280 value of protein solution); 80000 Da (gel filtration)
Stability: freezing and thawing results in formation of aggregates, unfolded at 1.5 M guanidine hydrochloride
Cloning: wild-type and variants expressed in Escherichia coli BL21(DE3) or BL21(DE3) Gold
Names used: Cam; carbonic anhydrase; gamma-class carbonic anhydrase

Arslan, O. Inhibition of bovine carbonic anhydrase by new sulfonamide compounds (2001), Biochemistry (Moscow), 66, 982-983.
Organisms: Bos taurus
Protein: commentary
Natural substrates and products: H2CO3 <=> CO2 + H2O
Inhibitors (-): 2-(2,2-dichloroacetylamino)-1,3,4-thiadiazole-5-sulfonamide (noncompetitive inhibition); 2-(3-chloropropionylamino)-1,3,4-thiadiazole-5-sulfonamide (noncompetitive inhibition); 2-(3-phenylpropionylamino)-1,3,4-thiadiazole-5-sulfonamide (noncompetitive inhibition)
Source tissue: erythrocyte
Names used: carbonic anhydrase

Arslan, O.; Cakir, Ue.; Ugras, H.I. Synthesis of new sulfonamide inhibitors of carbonic anhydrase (2002), Biochemistry (Moscow), 67, 1273-1276.
Organisms: Homo sapiens
Natural substrates and products: H2CO3 <=> CO2 + H2O
Metals and ions: Zn2+ (zinc enzyme)
Inhibitors (-): 1,2-bis[(2,4-dichloro-5-sulfonamidobenzamide)ethoxy]ethane; 1,2-bis[(2,4-dichloro-5-sulfonamidobenzoate)-ethoxy]ethane; 1,2-bis[(4-sulfonamidobenzamide)ethoxy]ethane; 1,2-bis[(4-sulfonamidobenzoate)ethoxy]ethane; acetazolamide
Specific activity: specific activity CA-I 0.67 U/mg, specific activity CA-II 1.7 U/mg
Source tissue: blood; erythrocyte
Names used: CA-I; CA-II; carbonic anhydrase; carbonic anhydrase I; carbonic anhydrase II

Qian, M.; Earnhardt, J.N.; Wadhwa, N.R.; Tu, C.; Laipis, P.J.; Silverman, D.N. Proton transfer to residues of basic pKa during catalysis by carbonic anhydrase (1999), Biochim. Biophys. Acta, 1434, 1-5.
Organisms: Bos taurus, Homo sapiens, Mus musculus
Natural substrates and products: H2CO3 <=> CO2 + H2O [Mus musculus, Homo sapiens, Bos taurus]
Metals and ions: Zn2+ (zinc-containing metalloenzyme) [Mus musculus, Homo sapiens, Bos taurus]
Variants: H64A (removes the prominent histidine proton shuttle) [Homo sapiens]
Molecular weight: 30000 Da [Mus musculus, Homo sapiens, Bos taurus]
pH optimum: 9.5 (CA II mutant H64A) [Homo sapiens]
pH range: 5.7-9.5 (CA II mutant H64A) [Homo sapiens]
Crystal structure: wild-type CA II [Homo sapiens]; wild-type CA III [Bos taurus]; wild-type CA IV and CA V [Mus musculus]
Cloning: CA II expressed in Escherichia coli BL21(DE3)pLysS [Homo sapiens]
Names used: CA II [Homo sapiens]; CA III [Bos taurus]; carbonic anhydrase II [Homo sapiens]; carbonic anhydrase III [Homo sapiens, Bos taurus]; carbonic anhydrase IV [Mus musculus, Homo sapiens]; carbonic anhydrase V [Mus musculus, Homo sapiens]; carbonic anhydrase VII [Homo sapiens]

Chirica, L.C.; Elleby, B.; Lindskog, S. Cloning, expression and some properties of alpha-carbonic anhydrase from Helicobacter pylori (2001), Biochim. Biophys. Acta, 1544, 55-63.
Organisms: Helicobacter pylori
Protein: ATCC type strain 628572
Natural substrates and products: H2CO3 <=> CO2 + H2O
Substrates and products: 2-nitrophenyl acetate + H2O <=> 2-nitrophenol + acetate; 4-nitrophenyl acetate + H2O <=> 4-nitrophenol + acetate
Metals and ions: Zn2+
Inhibitors (-): 2-acetylamido-1,3,4-thiadiazole-5-sulfonamide (acetazolamide); thiocyanate
Ki: 2.8 mM for thiocyanate (pH 7.5, 25°C)
KM: 17 mM for CO2 (pH 8.9, 25°C)
kcat: 240000 s-1 for CO2 (pH 8.9, 25°C)
Molecular weight: 28280 Da (amino acid sequence); 29000 Da (SDS-PAGE)
pH optimum: 8.8
pH range: 6.2-9
pI: 8.8 (calculated from amino acid composition); 9 (isoelectric focusing)
Stability: enzyme appears to denature with a midpoint of a structural transition near 2.1 M denaturant guanidine hydrochloride
Cloning: alpha-carbonic anhydrase gene cloned and sequenced, truncated gene expressed in Escherichia coli BL21(DE3)
Names used: alpha-carbonic anhydrase

Sandor,M.; Riechel, A.; Kaplan, I.; Mathiowitz, E. Effect of lecithin and MgCO3 as additives on the enzymatic activity of carbonic anhydrase encapsulated in poly(lactide-co-glycolide) (PLGA) microspheres (2002), Biochim. Biophys. Acta, 1570, 63-74.
Organisms: Bos taurus
Natural substrates and products: H2CO3 <=> CO2 + H2O
Metals and ions: Zn2+
Molecular weight: 29000 Da (amino acid sequence)
Names used: carbonic anhydrase

Buelbuel, M.; Saracoglu, N.; Kuevrevioglu, Oe.I.; Ciftci, M. Bile acid derivatives of 5-amino-1,3,4-thiadiazole-2-sulfonamide as new carbonic anhydrase inhibitors: Synthesis and investigation of inhibition effects (2002), Bioorg. Med. Chem., 10, 2561-2567.
Organisms: Homo sapiens
Natural substrates and products: H2CO3 <=> CO2 + H2O
Metals and ions: Zn2+ (zinc-metalloenzyme)
Inhibitors (-): 3alpha,12alpha-diacetoxy-5beta-cholan-24-oic acid; 3alpha,7alpha,12alpha-triacetoxy-5beta-cholan-24-oic acid; 3alpha-acetoxy-5beta-cholan-24-oic acid; 5-(3,7,12-trioxo-5beta-cholanamido)-1,3,4-thiadiazole-2-sulfonamide; 5-(3alpha,12alpha-dihydroxy-5beta-cholanamido)-1,3,4-thiadiazole-2-sulfonamide; 5-(3alpha,7alpha,12alpha-triacetoxy-5beta-cholanamido)-1,3,4-thiadiazole-2-sulfonamide; 5-(3alpha,7alpha,12alpha-trihydroxy-5beta-cholanamido)-1,3,4-thiadiazole-2-sulfonamide; 5-(3alpha-acetoxy-5beta-cholanamido)-1,3,4-thiadiazole-2-sulfonamide; 5-(3alpha-hydroxy-5beta-cholanamido)-1,3,4-thiadiazole-2-sulfonamide; 5-amino-1,3,4-thiadiazole-2-sulfonamide
Source tissue: blood; erythrocyte
Names used: carbonic anhydrase; HCA-I; HCA-II

Scozzafava, A.; Supuran, C.T. Hydroxyurea is a carbonic anhydrase inhibitor (2003), Bioorg. Med. Chem., 11, 2241-2246.
Organisms: Homo sapiens
Natural substrates and products: H2CO3 <=> CO2 + H2O
Substrates and products: 4-nitrophenyl acetate + H2O <=> 4-nitrophenol + acetate
Metals and ions: Co2+; Zn2+
Inhibitors (-): cyanamide; Hydroxyurea; N-(5-(aminosulfonyl)-1,3,4-thiadiazol-2-yl)acetamide; nitrate; sulfamide; thiocyanate; Urea
Ki: 0.035 mM for sulfamide (pH 7.8, 25°C, hCA I); 0.082 mM for sulfamide (pH 7.8, 25°C, hCA II); 0.1 mM for Hydroxyurea (pH 7.8, 25°C, hCA I); 0.12 mM for Hydroxyurea (pH 7.8, 25°C, hCA II); 445 mM for Urea (pH 7.8, 25°C, hCA I); 460 mM for Urea (pH 7.8, 25°C, hCA II)
KM: 2.92 mM for 4-nitrophenyl acetate (pH 7.8, 25°C, hCA II); 2.94 mM for 4-nitrophenyl acetate (pH 7.8, 25°C, hCA II, 25 mM hydroxyurea); 15.3 mM for 4-nitrophenyl acetate (pH 7.8, 25°C, hCA I, 25 mM hydroxyurea); 15.4 mM for 4-nitrophenyl acetate (pH 7.8, 25°C, hCA I)
Localisation: cytosol
Cloning: hCA I and hCA II cDNA expressed in escherichia coli BL21 (DE3)
Purification: recombinant enzyme
Names used: CA; carbonic anhydrase; hCA I; HCA II

Chen, H.H.; Gross, S.; Liao, J.; MaLaughlin, M.; Dean, T.; Sly, W.S.; May, J.A. 2H-thieno[3,2-e]- and [2,3-e-]-1,2-thiazine-6-sulfonamide 1,1-dioxides as ocular hypotensive agents: Synthesis, carbonic anhydrase inhibition and evaluation in the rabbit (2000), Bioorg. Med. Chem., 8, 957-975.
Organisms: Homo sapiens
Natural substrates and products: H2CO3 <=> CO2 + H2O
Metals and ions: Zn2+
Inhibitors (-): 1,3-dioxolan-2-yl-N-(2-propenyl)-2-thiophene-sulfonamide; 2-(1-methylethyl)-3-[(2-propynylamino)methyl]-2H-thieno[3,2-e]-1,2-thiazine 1,1-dioxide; 2-(1-methylethyl)-3-[(4-morpholinyl)methyl]-2H-thieno[3,2-e]-1,2-thiazine 1,1-dioxide; 2-(2-hydroxyethyl)-N-(1,1-dimethylethyl)-2H-thieno[3,2-e-]-1,2-thiazine-6-sulfonamide 1,1-dioxide; 2-(2-methoxyethyl)-3-[(4-morpholinyl)methyl]-2-(2-propenyl)-2H-thieno[3,2-e]-1,2-thiazine 1,1-dioxide; 2-(2-methoxyethyl)-3-[[bis(2-methoxyethyl)amino]methyl]-2H-thieno[3,2-e]-1,2-thiazine 1,1-dioxide hydrochloride; 2-(3,4-dimethoxyphenyl)-3-[(4-morpholinyl)methyl]-2H-thieno[3,2-e]-1,2-thiazine 1,1-dioxide hydrochloride; 2-(3-hydroxyphenyl)-3-(4-morpholinylmethyl)-2H-thieno[3,2-e]-1,2-thiazine 1,1-dioxide; 2-(3-hydroxyphenyl)-3-[(2-propynylamino)methyl]-2H-thieno[3,2-e]-1,2-thiazine 1,1-dioxide hydrochloride; 2-(3-hydroxypropyl)-3-(4-morpholinylmethyl)-2H-thieno[3,2-e]-1,2-thiazine 1,1-dioxide; 2-(3-methoxyphenyl)-3-[(2-hydroxyethylamino)methyl]-2H-thieno[3,2-e]-1,2-thiazine 1,1-dioxide hydrochloride; 2-(3-methoxyphenyl)-3-[(4-morpholinyl)methyl]-2H-thieno[3,2-e]-1,2-thiazine 1,1-dioxide hydrochloride; 2-(3-methoxypropyl)-3-[(4-morpholinyl)methyl]-2H-thieno[3,2-e]-1,2-thiazine 1,1-dioxide; 2-(3-methoxypropyl)-3-[(4-morpholinyl)methyl]-2H-thieno[3,2-e]-1,2-thiazine 1,1-dioxide hydrochloride; 2-cyclohexyl-3-[(4-morpholinyl)methyl]-2H-thieno[3,2-e]-1,2-thiazine 1,1-dioxide; 2-cyclopropylmethyl-3-[(4-morpholinyl)methyl]-2-(2-propenyl)-2H-thieno[3,2-e]-1,2-thiazine 1,1-dioxide; 2-ethyl-3-[(4-morpholinyl)methyl]-2H-thieno[3,2-e]-1,2-thiazine 1,1-dioxide hydrochloride; 2-ethyl-3-[[bis(2-hydroxyethyl)amino]methyl]-2H-thieno[3,2-e]-1,2-thiazine 1,1-dioxide hydrochloride; 2-ethyl-3-[[bis(2-methoxyethyl)amino]methyl]-2H-thieno[3,2-e]-1,2-thiazine 1,1-dioxide hydrochloride; 2-methyl-2H-thieno[2,3-e]-1,2-thiazine-3-methanol 1,1-dioxide; 2-methyl-2H-thieno[3,2-e]-1,2-thiazine-3-methanol 1,1-dioxide; 2-methyl-3-(4-morpholinylmethyl)-2H-thieno[2,3-e]-1,2-thiazine-6-sulfonamide 1,1-dioxide; 2-methyl-3-(4-morpholinylmethyl)-2H-thieno[3,2-e]-1,2-thiazine 1,1-dioxide hydrochloride; 2-methyl-3-[(4-morpholinyl)methyl]-2H-thieno[3,2-e]-1,2-thiazine 1,1-dioxide; 2-methyl-3-[[N-(2-methoxyethyl)-N-(2-propenyl)amino]methyl]-2H-thieno[3,2-e]-1,2-thiazine 1,1-dioxide; 2-methyl-3-[[N-(2-methoxyethyl)-N-(3-methoxypropyl)-amino]methyl]-2H-thieno[3,2-e]-1,2-thiazine 1,1-dioxide; 2-propyl-3-[(2-propynylamino)methyl]-2H-thieno[3,2-e]-1,2-thiazine 1,1-dioxide; 2-[(4-methoxyphenyl)methyl]-3-[(4-morpholinyl)methyl]-2H-thieno[3,2-e]-1,2-thiazine 1,1-dioxide; 2-[(4-methoxyphenyl)methyl]-3-[(4-morpholinyl)methyl]-2H-thieno[3,2-e]-1,2-thiazine 1,1-dioxide hydrochloride; 2-[(4-morpholinyl)phenyl]-3-[(4-morpholinyl)methyl]-2H-thieno[3,2-e]-1,2-thiazine 1,1-dioxide hydrochloride; 2-[2-(4-morpholinyl)ethyl]-2H-thieno[3,2-e-]-1,2-thiazine-6-sulfonamide 1,1-dioxide hydrochloride; 2-[2-(acetoxy)ethyl]-N-(1,1-dimethylethyl)-4-hydroxy-2H-thieno[3,2-e-]-1,2-thiazine-6-sulfonamide 1,1-dioxide; 2-[2-(propylamino)ethyl]-2H-thieno[3,2-e-]-1,2-thiazine-6-sulfonamide 1,1-dioxide hydrochloride; 2-[2-[4-acetyl-(1-piperazinyl)]ethyl]-2H-thieno[3,2-e-]-1,2-thiazine-6-sulfonamide 1,1-dioxide; 2-[2-[bis(2-methoxyethyl)amino]ethyl]-2H-thieno[3,2-e-]-1,2-thiazine-6-sulfonamide 1,1-dioxide hydrochloride; 2-[4-(4-morpholinyl)-2-butenyl]-2H-thieno[3,2-e-]-1,2-thiazine-6-sulfonamide 1,1-dioxide hydrochloride; 3,5-dibromo-2-(1,3-dioxalan-2-yl)-thiophene; 3-(1,3-dioxolan-2-yl)-N-(2-methoxyethyl)-2-thiophenesulfonamide; 3-(1,3-dioxolan-2-yl)-N-(3,4-dimethoxyphenyl)-2-thiophenesulfonamide; 3-(1,3-dioxolan-2-yl)-N-(3-methoxyphenyl)-2-thiophenesulfonamide; 3-(1,3-dioxolan-2-yl)-N-(4-(4-morpholinyl)phenyl)-2-thiophenesulfonamide; 3-(1,3-dioxolan-2-yl)-N-cyclohexyl-2-thiophenesulfonamide; 3-(1,3-dioxolan-2-yl)-N-[4-(4-morpholinyl)phenyl]-2-thiophenesulfonamide; 3-3-(1,3-dioxolan-2-yl)-N-(1-methylethyl)-2-thiophene-sulfonamide; 3-chloromethyl-N-(1,1-dimethylethyl)-2-(3-methoxyphenyl)-2H-thieno[3,2-e]-1,2-thiazine 1,1-dioxide
Inhibitors (-): 3-hydroxymethyl 2-methyl-2H-thieno[2,3-e]-1,2-thiazine-6-sulfonamide 1,1-dioxide; 3-hydroxymethyl-2-methyl-2H-thieno[3,2-e]-1,2-thiazine-6-sulfonamide 1,1-dioxide; 3-[(1-imidazolyl)methyl]-2-(3-methoxypropyl)-2H-thieno[3,2-e]-1,2-thiazine 1,1-dioxide; 3-[(4-morpholinyl)methyl]-2-(2-propenyl)-2H-thieno[3,2-e]-1,2-thiazine 1,1-dioxide; 3-[(4-morpholinyl)methyl]-2-propyl-2H-thieno[3,2-e]-1,2-thiazine 1,1-dioxide hydrochloride; 3-[(cyclopropylamino)methyl]-2-(3-methoxypropyl)-2H-thieno[3,2-e]-1,2-thiazine 1,1-dioxide hydrochloride; 3-[1,3-dioxolan-2-yl]-N-(2-methoxyethyl)-2-thiophenesulfonamide; 3-[1,3-dioxolan-2-yl]-N-(3,4-dimethoxyphenyl)-2-thiophenesulfonamide; 3-[[bis(2-methoxyethyl)amino]methyl]-2-propyl-2H-thieno[3,2-e]-1,2-thiazine 1,1-dioxide hydrochloride; 3-[[N-(2-methoxyethyl)-N-(2-propenyl)amino]methyl]-2-methyl-2H-thieno[3,2-e]-1,2-thiazine 1,1-dioxide hydrochloride; 3-[[N-(2-methoxyethyl)-N-(3-methoxypropyl)amino]methyl]-2-methyl-2H-thieno[3,2-e]-1,2-thiazine 1,1-dioxide hydrochloride; 3-[[N-(2-methoxyethyl)-N-methylamino]methyl]-2-methyl-2H-thieno[3,2-e]-1,2-thiazine 1,1-dioxide; 4-bromo-5-(1,3-dioxalan-2-yl)-N-(1,1-dimethylethyl)-thiophene-2-sulfonamide; acetazolamide; brinzolamide; dorzolamide; ethyl 2-methyl-2H-thieno[2,3-e]-1,2-thiazine-3-carboxylate 1,1-dioxide; ethyl 2-methyl-2H-thieno[3,2-e]-1,2-thiazine-3-carboxylate 1,1-dioxide; ethyl 3,4-dihydro-4-hydroxy-2H-thieno[3,2-e]-1,2-thiazine-3-carboxylate 1,1-dioxide; methazolamide; methylbenzolamide; N-(1,1-dimethylethyl)-2-(3-methoxyphenyl)-3-[(2-propylaminol)methyl]-2H-thieno[3,2-e]-1,2-thiazine 1,1-dioxide; N-(1,1-dimethylethyl)-2-(3-methoxyphenyl)-3-[(4-morpholinyl)methyl]-2H-thieno[3,2-e]-1,2-thiazine 1,1-dioxide; N-(1,1-dimethylethyl)-2-[4-(4-morpholinyl)-2-butenyl]-2H-thieno[3,2-e-]-1,2-thiazine-6-sulfonamide 1,1-dioxide; N-(cyclopropylmethyl)-3-(1,3-dioxolan-2-yl)thiophene-2-sulfonamide; N-cyclohexyl-N-[(3-formyl-thien-2-yl)sulfonyl]-glycine methyl ester; N-cyclopropylmethyl-3-(1,3-dioxolan-2-yl)-2-thiophenesulfonamide; N-[(3-formyl-2-thienyl)sulfonyl]-glycine ethyl ester; N-[(3-formyl-thien-2-yl)sulfonyl]-N-(2-methoxyethyl)-glycine ethyl ester; N-[[2-(1,3-dioxalan-2-yl)-3-thienyl]sulfonyl]-N-methylglycine ethyl ester; N-[[3-(1,3-dioxolan-2-yl)-2-thienyl]sulfonyl]-glycine ethyl ester; N-[[3-(1,3-dioxolan-2-yl)thien-2-yl]sulfonyl]-N-(1-methylethyl)-glycine ethyl ester; N-[[3-(1,3-dioxolan-2-yl)thien-2-yl]sulfonyl]-N-(2-propenyl)-glycine ethyl ester; N-[[3-(1,3-dioxolan-2-yl)thien-2-yl]sulfonyl]-N-(3-methoxyethyl)-glycine ethyl ester; N-[[3-(1,3-dioxolan-2-yl)thien-2-yl]sulfonyl]-N-ethylglycine ethyl ester; N-[[3-(1,3-dioxolan-2-yl)thien-2-yl]sulfonyl]-N-methylcyclopropyl-glycine ethyl ester; N-[[3-(1,3-dioxolan-2-yl)thien-2-yl]sulfonyl]-N-methylglycine ethyl ester; N-[[3-(1,3-dioxolan-2-yl)thien-2-yl]sulfonyl]-N-propylglycine ethyl ester; N-[[3-(1,3-dioxolan-2-yl)thien-2-yl]sulfonyl]-N-[(3,4-dimethoxyphenyl)methyl]-glycine ethyl ester; N-[[3-(1,3-dioxolan-2-yl)thien-2-yl]sulfonyl]-N-[(3-methoxyphenyl)methyl]-glycine ethyl ester; N-[[3-(1,3-dioxolan-2-yl)thien-2-yl]sulfonyl]-N-[(4-methoxyphenyl)methyl]-glycine ethyl ester; N-[[3-(1,3-dioxolan-2-yl)thien-2-yl]sulfonyl]-N-[4-(morpholin-4-yl)phenyl]-glycine methyl ester; N-[[5-(aminosulfonyl)-2-formyl-thiophen-3-yl]sulfonyl]-N-methyl-glycine ethyl ester
Names used: CA; carbonic anhydrase; HCA II; HCA-II